Target: YBX1
Organism: Homo sapiens
Identifier: P67809
Protein name: Y-box-binding protein 1

Regulation collected from pathway and interaction resources:
1. AKT1 (RAC-alpha serine/threonine-protein kinase) activates YBX1 [HINT, HPRD, HPRD-phos, InnateDB, PhosphoPoint, PhosphoSite, REACH, SIGNOR, SPIKE, dbPTM, iPTMnet, phosphoELM; PMID 15806160, 16354698, 19651622, 19664994, 17081983, 17704806, 20844753, 21423216, 24335958, 26318844, 27591085, 31387591, 31906126, 32028981, 33151228, 33379356, 33911076, 34272387, 19036157, 34266873]
2. RPS6KA1 (Ribosomal protein S6 kinase alpha-1) activates YBX1 [HPRD, PhosphoSite, REACH, RLIMS-P, SIGNOR, Sparser, iPTMnet, phosphoELM; PMID 19036157, 21531565, 28415756, 33972681]
3. RPS6KA3 (Ribosomal protein S6 kinase alpha-3) activates YBX1 [HPRD, PhosphoSite, REACH, RLIMS-P, SIGNOR, Sparser, iPTMnet, phosphoELM; PMID 19036157, 22674792, 28415756, 35022570]
4. GSK3B (Glycogen synthase kinase-3 beta) acts on YBX1 [BioGRID, HINT, HPRD, PhosphoPoint, SPIKE; PMID 16198352, 30824926]
5. MAP3K14 (Mitogen-activated protein kinase kinase kinase 14) acts on YBX1 [PhosphoPoint, SPIKE; PMID 14743216, 17145710]
6. MAPK1 (Mitogen-activated protein kinase 1) activates YBX1 [HPRD, PhosphoPoint, REACH, SIGNOR, SPIKE; PMID 16198352, 19036157]
7. BTRC+CUL1+SKP1 complex inhibits YBX1 [SIGNOR; PMID 16797541]
8. CSNK1A1 (Casein kinase I isoform alpha) acts on YBX1 [PhosphoSite; PMID 28077578]
9. FBXO33 (F-box only protein 33) inhibits YBX1 [DOMINO, HPRD, IntAct, SIGNOR, SPIKE; PMID 16797541]
10. MECP2 (Methyl-CpG-binding protein 2) activates YBX1 [BioGRID, SIGNOR; PMID 16251272]
11. MYC (Myc proto-oncogene protein) activates YBX1 [SPIKE; PMID 17093053]
12. PLK1 (Serine/threonine-protein kinase PLK1) activates YBX1 [SIGNOR; PMID 36805592]
13. PPM1G (Protein phosphatase 1G) activates YBX1 [DIP, Wang; PMID 17572683]
14. PRKDC (DNA-dependent protein kinase catalytic subunit) activates YBX1 [SIGNOR; PMID 36475703]
15. RBBP6 (E3 ubiquitin-protein ligase RBBP6) inhibits YBX1 [HPRD, Lit-BM-17, SIGNOR; PMID 18851979]
16. SIAH1 (E3 ubiquitin-protein ligase SIAH1) inhibits YBX1 [SIGNOR; PMID 35273154]
17. TWIST1 (Twist-related protein 1) acts on YBX1 [SPIKE; PMID 18172301]
18. Signalling regulators without a cited paper, each acts on YBX1: CHEK1 [PhosphoSite, iPTMnet]
19. Signalling regulators without a cited paper, each activates YBX1: IFNG [Wang]
20. TWIST1 (Twist-related protein 1) induces transcription of YBX1 [ExTRI, NTNU.Curated, PAZAR, TRRUST, DoRothEA confidence D; PMID 18504427, 19318582, 21876555, 18172301]
21. MYC (Myc proto-oncogene protein) induces transcription of YBX1 [ENCODE-proximal, ExTRI, FANTOM4, HTRIdb, NTNU.Curated, DoRothEA confidence D; PMID 12080043, 18414489]
22. TP53 (Cellular tumor antigen p53) represses transcription of YBX1 [ExTRI, NTNU.Curated; PMID 18504427, 22417301]
23. AR (Androgen receptor) regulates transcription of YBX1 [HTRIdb; PMID 20610535]
24. FOXO3 (Forkhead box protein O3) represses transcription of YBX1 [NTNU.Curated; PMID 21138866]
25. GATA1 (Erythroid transcription factor) induces transcription of YBX1 [ExTRI, NTNU.Curated; PMID 12646178]
26. GATA2 (Endothelial transcription factor GATA-2) induces transcription of YBX1 [ExTRI, NTNU.Curated; PMID 12646178]
27. MAX (Protein max) induces transcription of YBX1 [ENCODE-proximal, ExTRI, NTNU.Curated; PMID 12080043]
28. TP73 (Tumor protein p73) induces transcription of YBX1 [ExTRI, NTNU.Curated; PMID 12080043]
29. hsa-miR-382-5p targets the mRNA of YBX1 [miRTarBase; PMID 25292190]
30. Small molecules without a cited paper, each acts on YBX1: 132971 [CancerDrugsDB]
31. Phosphorylation at Thr80 by CHEK1 [PhosphoSite]
32. Phosphorylation at Thr89 by PRKDC [SIGNOR; PMID 36475703]
33. Phosphorylation at Ser102 by AKT1 [HPRD, KEA, PhosphoSite, REACH, SIGNOR, dbPTM, phosphoELM; PMID 16354698, 19651622, 19664994, 15806160, 17081983, 19036157, 34266873]; RPS6KA3 [HPRD, PhosphoSite, REACH, RLIMS-P, SIGNOR, Sparser, phosphoELM; PMID 19036157, 22674792, 28415756, 35022570]; RPS6KA1 [HPRD, PhosphoSite, REACH, RLIMS-P, SIGNOR, Sparser, phosphoELM; PMID 19036157, 21531565, 28415756, 33972681]
34. Phosphorylation at Ser174 by PLK1 [SIGNOR; PMID 36805592]
35. Phosphorylation at Ser176 by PLK1 [SIGNOR; PMID 36805592]; CSNK1A1 [PhosphoSite]
36. Ubiquitination at Lys304 by SIAH1 [SIGNOR; PMID 35273154]
37. Binding partners, no direction known: C1QBP [HINT, IntAct, SPIKE; PMID 23986595, 25497084, 33961781, 35271311, 21653829, 16713569]; DHX9 [HINT, IntAct; PMID 21849455, 23986595, 35271311]; FUS [BioGRID, HPRD, SPIKE; PMID 12168660, 16713569]; HABP4 [HINT, HPRD, Lit-BM-17, SPIKE; PMID 16455055, 19523114]; HNRNPD [HINT, HPRD, Lit-BM-17, SPIKE; PMID 12674497, 26496610, 17145710]; HNRNPK [HPRD, SPIKE; PMID 10809782, 16713569]; IGF2BP1 [HINT, IntAct; PMID 19029303, 35271311]; PCNA [HPRD, InnateDB; PMID 9927044]; PURA [HINT, HPRD, MPPI; PMID 10082537, 10318844, 11751932, 25497084]; SREK1 [HPRD, InnateDB; PMID 14559993]; SRSF9 [HPRD, Lit-BM-17; PMID 12604611]; TFAP2A [HINT, HPRD; PMID 11973333, 9830047]; TP53 [HINT, HPRD, InnateDB, SPIKE; PMID 11175333, 15136035, 11973333, 16713569]; UBE2O [HINT, SPIKE; PMID 35271311, 19549727]

Intercellular roles and location: extracellular, intracellular, ligand, secreted
NetPath pathways: Brain-derived neurotrophic factor (BDNF); Interleukin-2 (IL-2)